Curated chemical-gene interactions, Comparative Toxicogenomics Database
Organism: organism not stated

Interactions in context:
- CYP2D6 protein results in increased metabolism of the compound (PMID 24647036)
- CYP2E1 protein results in increased metabolism of the compound (PMID 24647036)

Compound: Trihalomethanes (MeSH D022882)
